Reaction: 2-Amino-3-oxo-4-phosphonooxybutyrate <-> CO2 + 3-Amino-2-oxopropyl phosphate (SABIO-RK)